ureidoglycine carbamoyltransferase
EC 2.1.3.16
Class: Transferases > Transferring one-carbon groups > Carboxy- and carbamoyltransferases
Systematic name: carbamoyl phosphate:(S)-(carbamoylamino)glycine carbamoyltransferase
Also called: UGTCase

## Reaction
  carbamoyl phosphate + (S)-(carbamoylamino)glycine = phosphate + allantoate

## Reactions in KEGG
  Allantoate + Orthophosphate <=> (S)-Ureidoglycine + Carbamoyl phosphate (R12703)

## Substrates
  carbamoyl phosphate; (S)-(carbamoylamino)glycine

## Products
  phosphate; allantoate

## Pathways
  Purine metabolism (map00230)
  Metabolic pathways (map01100)

## Comment
  The enzyme, characterized from the bacterium Rubrobacter xylanophilus, is involved in a purine degradation pathway.

## Orthologs
  ureidoglycine carbamoyltransferase (K24871)

## History
  EC 2.1.3.16 created 2021

## References
  Barba M et al. Identifying reaction modules in metabolic pathways: bioinformatic deduction and experimental validation of a new putative route in purine catabolism. BMC Syst Biol 7:99 (2013) PMID:24093154
